MNXR206965: reaction in the MetaNetX namespace

Reaction: D-glucuronate + troglitazone = Troglitazone Glucuronide + H(+) + H2O
Mass and charge balanced.
Compounds:
- D-glucuronate (MNXM1105765; chebi:58720), C6H9O7, charge -1, SMILES O=C([O-])[C@H]1OC(O)[C@H](O)[C@@H](O)[C@@H]1O
- troglitazone (MNXM1107521; chebi:9753), C24H27NO5S, charge 0, SMILES CC1=C(O)C(C)=C2CCC(C)(COC3=CC=C(CC4SC(=O)NC4=O)C=C3)OC2=C1C
- Troglitazone Glucuronide (MNXM1560769; vmhM:tgz_glc), C30H33NO11S, charge -2, SMILES CC1=C2CCC(C)(COC3=CC=C(CC4SC(=O)[N-]C4=O)C=C3)OC2=C(C)C(C)=C1O[C@@H]1O[C@H](C(=O)[O-])[C@@H](O)[C@H](O)[C@H]1O
- H(+) (MNXM1; mnx:PROTON), H, charge 1, SMILES [H+]
- H2O (WATER; mnx:WATER), H2O, charge 0, SMILES [H]O[H]

The same reaction in each source database:
- VMH TGZ_GLC_GLCAASE: Water + Troglitazone Glucuronide => D-glucuronate + Troglitazone
- VMH TGZ_GLC_GLCAASEe: Water + Troglitazone Glucuronide => D-glucuronate + Troglitazone
- VMH TGZ_GLC_GLCAASEepp: Water + Troglitazone Glucuronide => D-glucuronate + Troglitazone
